Curated chemical-gene interactions, Comparative Toxicogenomics Database
Organism: Danio rerio

Effects on cell and tissue processes:
- [CNR1 protein affects methionine metabolic process] which results in decreased abundance of the compound, in Liver (PMID 26884397)
- [CNR2 protein affects methionine metabolic process] which results in decreased abundance of the compound, in Liver (PMID 26884397)

Compound: Homoserine (MeSH D006714)
